Participants:
- all-trans-zeta-carotene [all-trans-ζ-carotene]: CHEBI:28068; formula C40H60, charge 0; SMILES CC(C)=CCC/C(C)=C/CC/C(C)=C/C=C/C(C)=C/C=C/C=C(C)/C=C/C=C(\C)CC/C=C(\C)CCC=C(C)C
- A [hydrogen acceptor]: CHEBI:13193; formula R, charge 0; SMILES *
- all-trans-neurosporene [neurosporene]: CHEBI:16833; formula C40H58, charge 0; SMILES CC(C)=CCC/C(C)=C/C=C/C(C)=C/C=C/C(C)=C/C=C/C=C(C)/C=C/C=C(\C)CC/C=C(\C)CCC=C(C)C
- AH2 [hydrogen donor]: CHEBI:17499; formula H2R, charge 0; SMILES [H]*[H]
Reaction SMILES (left to right): CC(C)=CCC/C(C)=C/CC/C(C)=C/C=C/C(C)=C/C=C/C=C(C)/C=C/C=C(\C)CC/C=C(\C)CCC=C(C)C.*>>CC(C)=CCC/C(C)=C/C=C/C(C)=C/C=C/C(C)=C/C=C/C=C(C)/C=C/C=C(\C)CC/C=C(\C)CCC=C(C)C.[H]*[H]
Status: approved, chemically balanced.

Enzymes curated in Swiss-Prot (3 proteins, 3 organisms):
- Fusarium fujikuroi (Bakanae and foot rot disease fungus) (Gibberella fujikuroi): carB, Phytoene desaturase (Q8X0Z0; physiological direction left-to-right; experimental; PMID:19645721)
- Gibberella fujikuroi (strain CBS 195.34 / IMI 58289 / NRRL A-6831) (Bakanae and foot rot disease fungus) (Fusarium fujikuroi): carB, Phytoene desaturase (S0EPU6; physiological direction left-to-right; experimental; PMID:19645721)
- Neurospora crassa (strain ATCC 24698 / 74-OR23-1A / CBS 708.71 / DSM 1257 / FGSC 987): al-1, Phytoene desaturase (P21334; physiological direction left-to-right; experimental; PMID:11017770)

Literature: PMID:17662111, PMID:8830054, PMID:11017770, PMID:18812228, PMID:11526111, PMID:1400305

These participants make up RHEA:30611: all-trans-zeta-carotene + A = all-trans-neurosporene + AH2
Cross-references: MetaCyc RXN-8022; KEGG R04798
Comment: RHEA:30611 part of RHEA:30619 RHEA:30611 part of RHEA:30599 RHEA:30611 part of RHEA:30975 RHEA:30611 part of RHEA:15585
